Participants:
- N-hydroxy-L-phenylalanine [N-hydroxy-L-phenylalaninate]: CHEBI:58726; formula C9H10NO3, charge -1; SMILES O=C([O-])[C@H](Cc1ccccc1)NO
- reduced [NADPH--hemoprotein reductase]: GENERIC:11964; reactive part FMNH2 (CHEBI:57618)
- O2 [dioxygen]: CHEBI:15379; formula O2, charge 0; SMILES O=O
- N,N-dihydroxy-L-phenylalanine [N,N-dihydroxy-L-phenylalaninate]: CHEBI:58727; formula C9H10NO4, charge -1; SMILES O=C([O-])[C@H](Cc1ccccc1)N(O)O
- oxidized [NADPH--hemoprotein reductase]: GENERIC:11965; reactive part FMN (CHEBI:58210)
- H2O [water]: CHEBI:15377; formula H2O, charge 0; SMILES O
- H(+) [hydron]: CHEBI:15378; formula H, charge 1; SMILES [H+]
Reaction SMILES (left to right): O=C([O-])[C@H](CC1=CC=CC=C1)NO.CC1=C(C)C=C2C(=C1)NC1=C(NC(=O)NC1=O)N2C[C@H](O)[C@H](O)[C@H](O)COP(=O)([O-])[O-].O=O>>O=C([O-])[C@H](CC1=CC=CC=C1)N(O)O.CC1=C(C)C=C2C(=C1)/N=C1/C(=O)[N-]C(=O)N=C1N2C[C@H](O)[C@H](O)[C@H](O)COP(=O)([O-])[O-].[H]O[H].[H+]
Status: approved, chemically balanced.

Literature: PMID:25015725, PMID:10799553

These participants make up RHEA:24996: N-hydroxy-L-phenylalanine + reduced [NADPH--hemoprotein reductase] + O2 = N,N-dihydroxy-L-phenylalanine + oxidized [NADPH--hemoprotein reductase] + H2O + H(+)
Cross-references: MetaCyc RXN-12067; KEGG R09580
Comment: RHEA:24996 part of RHEA:33263
